MNXR167478: reaction in the MetaNetX namespace

Reaction: 2-(5Z,8Z,11Z,14Z-eicosatetraenoyl)-glycerol (MNXM1167) + (9Z)-octadecenoate (MNXM1364393) + H(+) (MNXM1) = 1-(9Z-octadecenoyl)-2-(5Z,8Z,11Z,14Z-eicosatetraenoyl)-sn-glycerol (MNXM49588) + H2O (WATER)
Mass and charge balanced.
Compounds:
- 2-(5Z,8Z,11Z,14Z-eicosatetraenoyl)-glycerol (MNXM1167; chebi:52392), C23H38O4, charge 0, SMILES CCCCC/C=C\C/C=C\C/C=C\C/C=C\CCCC(=O)OC(CO)CO
- (9Z)-octadecenoate (MNXM1364393; chebi:30823), C18H33O2, charge -1, SMILES CCCCCCCC/C=C\CCCCCCCC(=O)[O-]
- H(+) (MNXM1; mnx:PROTON), H, charge 1, SMILES [H+]
- 1-(9Z-octadecenoyl)-2-(5Z,8Z,11Z,14Z-eicosatetraenoyl)-sn-glycerol (MNXM49588; chebi:75449), C41H70O5, charge 0, SMILES CCCCC/C=C\C/C=C\C/C=C\C/C=C\CCCC(=O)O[C@@H](CO)COC(=O)CCCCCCC/C=C\CCCCCCCC
- H2O (WATER; mnx:WATER), H2O, charge 0, SMILES [H]O[H]

The same reaction in each source database:
- Rhea 38515: 1-(9Z-octadecenoyl)-2-(5Z,8Z,11Z,14Z-eicosatetraenoyl)-sn-glycerol + H2O = 2-(5Z,8Z,11Z,14Z-eicosatetraenoyl)-glycerol + (9Z)-octadecenoate + H(+)
